MNXR175531: 3-ketoglucose reductase

Reaction: alpha-D-glucose (MNXM1105027) + NADP(+) (MNXM5) = H(+) (MNXM1) + 3-dehydro-D-glucose (MNXM36393) + NADPH (MNXM738702)
Mass and charge balanced.
Compounds:
- alpha-D-glucose (MNXM1105027; chebi:17925), C6H12O6, charge 0, SMILES OC[C@H]1O[C@H](O)[C@H](O)[C@@H](O)[C@@H]1O
- NADP(+) (MNXM5; chebi:58349), C21H25N7O17P3, charge -3, SMILES NC(=O)C1=CC=C[N+]([C@@H]2O[C@H](COP(=O)([O-])OP(=O)([O-])OC[C@H]3O[C@@H](N4C=NC5=C4N=CN=C5N)[C@H](OP(=O)([O-])[O-])[C@@H]3O)[C@@H](O)[C@H]2O)=C1
- H(+) (MNXM1; mnx:PROTON), H, charge 1, SMILES [H+]
- 3-dehydro-D-glucose (MNXM36393; chebi:55402), C6H10O6, charge 0, SMILES O=C1[C@@H](O)C(O)O[C@H](CO)[C@H]1O
- NADPH (MNXM738702; chebi:57783), C21H26N7O17P3, charge -4, SMILES NC(=O)C1=CN([C@@H]2O[C@H](COP(=O)([O-])OP(=O)([O-])OC[C@H]3O[C@@H](N4C=NC5=C4N=CN=C5N)[C@H](OP(=O)([O-])[O-])[C@@H]3O)[C@@H](O)[C@H]2O)C=CC1
EC numbers: 1.1.1.-

The same reaction in each source database:
- ModelSEED rxn19990 (3-ketoglucose reductase; KETOGLUCOSE-REDUCTASE-RXN.c): NADP + alpha-D-Glucose = NADPH + H+ + 3-dehydro-alpha-D-glucose
